N(omega),N(omega)'-dimethyl-L-arginyl-[protein] + 2 2-oxoglutarate + 2 O2 = L-arginyl-[protein] + 2 formaldehyde + 2 succinate + 2 CO2
Rhea reaction RHEA:58348

Left side:
- N(omega),N(omega)'-dimethyl-L-arginyl-[protein]: GENERIC:11992; reactive part N(omega),N(omega)'-dimethyl-L-arginine residue (CHEBI:88221)
- 2 x 2-oxoglutarate [2-oxoglutarate(2−)]: CHEBI:16810; formula C5H4O5, charge -2; SMILES O=C([O-])CCC(=O)C(=O)[O-]
- 2 x O2 [dioxygen]: CHEBI:15379; formula O2, charge 0; SMILES O=O
Right side:
- L-arginyl-[protein]: GENERIC:10532; reactive part L-arginine residue (CHEBI:29965)
- 2 x formaldehyde: CHEBI:16842; formula CH2O, charge 0; SMILES C=O
- 2 x succinate [succinate(2−)]: CHEBI:30031; formula C4H4O4, charge -2; SMILES O=C([O-])CCC(=O)[O-]
- 2 x CO2 [carbon dioxide]: CHEBI:16526; formula CO2, charge 0; SMILES O=C=O
Reaction SMILES (left to right): *N[C@@H](CCCN/C(NC)=[NH+]/C)C(*)=O.O=C([O-])CCC(=O)C(=O)[O-].O=C([O-])CCC(=O)C(=O)[O-].O=O.O=O>>*N[C@@H](CCCNC(N)=[NH2+])C(*)=O.[H]C([H])=O.[H]C([H])=O.O=C([O-])CCC(=O)[O-].O=C([O-])CCC(=O)[O-].O=C=O.O=C=O
Status: approved, chemically balanced.
Comment: Multi-step reaction: RHEA:58472 and RHEA:58356

Enzymes curated in Swiss-Prot (9 proteins, 8 organisms):
- Homo sapiens (Human): JMJD6, Bifunctional arginine demethylase and lysyl-hydroxylase JMJD6 (Q6NYC1; experimental; PMID:17947579, PMID:24360279)
- Bos taurus (Bovine): JMJD6, Bifunctional arginine demethylase and lysyl-hydroxylase JMJD6 (Q58DS6; by similarity)
- Danio rerio (Zebrafish) (Brachydanio rerio): jmjd6, Bifunctional arginine demethylase and lysyl-hydroxylase JMJD6 (Q6PFM0; by similarity)
- Gallus gallus (Chicken): JMJD6, Bifunctional arginine demethylase and lysyl-hydroxylase JMJD6 (Q5ZMK5; by similarity)
- Mus musculus (Mouse): Jmjd6, Bifunctional arginine demethylase and lysyl-hydroxylase JMJD6 (Q9ERI5; by similarity)
- Pongo abelii (Sumatran orangutan) (Pongo pygmaeus abelii): JMJD6, Bifunctional arginine demethylase and lysyl-hydroxylase JMJD6 (Q5R6G2; by similarity)
- Rattus norvegicus (Rat): Jmjd6, Bifunctional arginine demethylase and lysyl-hydroxylase JMJD6 (Q6AYK2; by similarity)
- Xenopus laevis (African clawed frog): jmjd6-a, Bifunctional arginine demethylase and lysyl-hydroxylase JMJD6-A (Q6GND3; by similarity); jmjd6-b, Bifunctional arginine demethylase and lysyl-hydroxylase JMJD6-B (Q7ZX37; by similarity)

Literature: PMID:24498420, PMID:17947579, PMID:24360279
